Reactions and enzymes of one metabolic pathway
1. UDP-alpha-D-glucose + cyanidin = H+ + cyanidin 5-O-beta-D-glucoside + UDP
   enzyme:  (EC 2.4.1)
   note: natural substrates
   ids: MetaCyc RXN-8005
2. UDP-alpha-D-glucose + cyanidin 5-O-beta-D-glucoside = cyanidin 3,5-di-O-beta-D-glucoside + UDP
   enzyme:  (EC 2.4.1)
   note: natural substrates
   ids: MetaCyc RXN-8006
Gene names in square brackets are Swiss-Prot proteins with that EC number.

Pathway: rose anthocyanin biosynthesis I (via cyanidin 5-O-beta-D-glucoside) (MetaCyc pathway; reactions matched in BKMS-react)